Relations of Homo sapiens SNORA29 in Comparative Toxicogenomics Database, through Pathway Commons

SNORA29 is affected by (-)-epigallocatechin 3-gallate [PMID 22079256]; Resveratrol [PMID 23557933]; benzo[a]pyrene [PMID 27901495]; potassium chromate [PMID 22079256].